Pathway figure: Modulatory impacts of Calebin A on the NFKB signaling pathway in the multicellular TME
Paper: Targeting NF-κB Signaling by Calebin A, a Compound of Turmeric, in Multicellular Tumor Microenvironment: Potential Role of Apoptosis Induction in CRC Cells. Constanze Buhrmann, et al. Biomedicines. 2020 Aug;8(8):236. PMC7460490, Figure 8
Text mining of the figure suggests these Homo sapiens genes: NFKB1, NFKB2, REL, RELA, RELB, BCL2, MMP9

Caption: Modulatory impacts of Calebin A on the NF-κB signaling pathway in the multicellular TME.
